Organism: Homo sapiens

Complexes listed under this subunit:
- Vezf1-p68RacGap complex: VEZF1, [this subunit] [Compleat; PMID 14966113]

Subunit: ARHGAP22